S-adenosyl-L-methionine biosynthesis in Bacillus cereus (strain Q1)

Class: Amino-acid biosynthesis

Sub-pathway: S-adenosyl-L-methionine from L-methionine
Step 1 of 1: S-adenosylmethionine synthase, gene metK (BCQ_4582), UniProt B9J265, EC 2.5.1.6
  L-methionine + ATP + H2O = S-adenosyl-L-methionine + phosphate + diphosphate [RHEA:21080]
  Cofactors: Mg(2+), K(+)
  Location: Cytoplasm
  Function: Catalyzes the formation of S-adenosylmethionine (AdoMet) from methionine and ATP. The overall synthetic reaction is composed of two sequential steps, AdoMet formation and the subsequent tripolyphosphate hydrolysis which occurs prior to release of AdoMet from the enzyme.
  Evidence for the pathway: by sequence model
